Reaction: testololactone + H2O = H(+) + testolate
Mass and charge balanced.
Compounds:
- testololactone (MNXM1052; chebi:18084), C19H26O3, charge 0, SMILES C[C@]12CCC(=O)C=C1CC[C@@H]1[C@@H]2CC[C@]2(C)OC(=O)CC[C@@H]12
- H2O (WATER; mnx:WATER), H2O, charge 0, SMILES [H]O[H]
- H(+) (MNXM1; mnx:PROTON), H, charge 1, SMILES [H+]
- testolate (MNXM4840; chebi:58177), C19H27O4, charge -1, SMILES C[C@]1(O)CC[C@H]2[C@@H](CCC3=CC(=O)CC[C@@]32C)[C@@H]1CCC(=O)[O-]

The same reaction in each source database:
- KEGG: Testololactone + H2O <=> Testolate
- MetaCyc: H2O + testololactone => H+ + testolate
- Rhea: testololactone + H2O = testolate + H(+)
- ModelSEED: H2O + Testololactone = H+ + Testolate

Names: testololactone lactonohydrolase; Testololactone lactonohydrolase; R03641; steroid-lactonase
EC numbers: 3.1.1.37 (steroid-lactonase)
Source identifiers: KEGG R03641, MetaCyc STEROID-LACTONASE-RXN, Rhea 13721, ModelSEED rxn02603
MetaNetX MNXR108320
